Left side:
- hyocholate: CHEBI:133661; formula C24H39O5, charge -1; SMILES C[C@H](CCC(=O)[O-])[C@H]1CC[C@H]2[C@@H]3[C@H](O)[C@H](O)[C@@H]4C[C@H](O)CC[C@]4(C)[C@H]3CC[C@]12C
- UDP-alpha-D-glucuronate [UDP-α-D-glucuronate(3−)]: CHEBI:58052; formula C15H19N2O18P2, charge -3; SMILES O=C([O-])[C@H]1O[C@H](OP(=O)([O-])OP(=O)([O-])OC[C@H]2O[C@@H](n3ccc(=O)[nH]c3=O)[C@H](O)[C@@H]2O)[C@H](O)[C@@H](O)[C@@H]1O
Right side:
- hyocholate 6-O-(beta-D-glucuronate) [hyocholate 6-O-(β-D-glucuronide)(2−)]: CHEBI:136906; formula C30H46O11, charge -2; SMILES C[C@H](CCC(=O)[O-])[C@H]1CC[C@H]2[C@@H]3[C@H](O)[C@H](O[C@@H]4O[C@H](C(=O)[O-])[C@@H](O)[C@H](O)[C@H]4O)[C@@H]4C[C@H](O)CC[C@]4(C)[C@H]3CC[C@]12C
- UDP [UDP(3−)]: CHEBI:58223; formula C9H11N2O12P2, charge -3; SMILES O=c1ccn([C@@H]2O[C@H](COP(=O)([O-])OP(=O)([O-])[O-])[C@@H](O)[C@H]2O)c(=O)[nH]1
- H(+) [hydron]: CHEBI:15378; formula H, charge 1; SMILES [H+]
Reaction SMILES (left to right): [H][C@@]12CC[C@]([H])([C@H](C)CCC(=O)[O-])[C@@]1(C)CC[C@]1([H])[C@@]3(C)CC[C@@H](O)C[C@@]3([H])[C@@H](O)[C@@H](O)[C@@]21[H].O=C1C=CN([C@@H]2O[C@H](COP(=O)([O-])OP(=O)([O-])O[C@H]3O[C@H](C(=O)[O-])[C@@H](O)[C@H](O)[C@H]3O)[C@@H](O)[C@H]2O)C(=O)N1>>[H][C@@]12CC[C@]([H])([C@H](C)CCC(=O)[O-])[C@@]1(C)CC[C@]1([H])[C@@]3(C)CC[C@@H](O)C[C@@]3([H])[C@@H](O[C@@H]3O[C@H](C(=O)[O-])[C@@H](O)[C@H](O)[C@H]3O)[C@@H](O)[C@@]21[H].O=C1C=CN([C@@H]2O[C@H](COP(=O)([O-])OP(=O)([O-])[O-])[C@@H](O)[C@H]2O)C(=O)N1.[H+]
Status: approved, chemically balanced.

Enzymes curated in Swiss-Prot (2 proteins, 2 organisms):
- Homo sapiens (Human): UGT2B7, UDP-glucuronosyltransferase 2B7 (P16662; physiological direction left-to-right; experimental; PMID:23756265)
- Rattus norvegicus (Rat): Ugt2b7, UDP-glucuronosyltransferase 2B7 (Q62789; physiological direction left-to-right; by similarity)

Literature: PMID:23756265

These participants make up RHEA:52968: hyocholate + UDP-alpha-D-glucuronate = hyocholate 6-O-(beta-D-glucuronate) + UDP + H(+)
Gene Ontology function: GO:0015020 glucuronosyltransferase activity
Specific form of: alcohol glucuronate acceptor + UDP-alpha-D-glucuronate = a beta-D-glucuronoside + UDP + H(+) (RHEA:63692)
